MNXR101950: Ammonia exchange

Reaction: NH4(+) (MNXM729302) [side 1] = NH4(+) (MNXM729302) [side 2]
Mass and charge balanced. Transport between compartments.
Compounds:
- NH4(+) (MNXM729302; chebi:28938), H4N, charge 1, SMILES [H][N+]([H])([H])[H]

The same reaction in each source database:
- BiGG EX_nh3_e (Ammonia exchange): Ammonia [model boundary] = Ammonia [extracellular]
- BiGG EX_nh4_e (Ammonia exchange): Ammonium [model boundary] = Ammonium [extracellular]
- BiGG NH3te (Nh3 transport, extracellular): Ammonia [extracellular] = Ammonia [cytosol]
- BiGG NH4t (Ammonia reversible transport): Ammonium [cytosol] = Ammonium [extracellular]
- BiGG NH4tex (Ammonia transport via diffusion (extracellular to periplasm)): Ammonium [periplasm] = Ammonium [extracellular]
- BiGG NH4ti (Ammonia transport efflux cytosol to extracellular): Ammonium [extracellular] = Ammonium [cytosol]
- BiGG NH4tm (NH3 mitochondrial transport): Ammonium [mitochondrion] = Ammonium [cytosol]
- BiGG NH4tn (Ammonia nuclear transport): Ammonium [nucleus] = Ammonium [cytosol]
- BiGG NH4tp (Ammonia peroxisomal transport): Ammonium [peroxisome] = Ammonium [cytosol]
- BiGG NH4tpp (Ammonia reversible transport (periplasm)): Ammonium [cytosol] = Ammonium [periplasm]
- BiGG NH4tr (Ammonia Er Transport, Diffusion): Ammonium [endoplasmic reticulum] = Ammonium [cytosol]
- MetaCyc RXN-9615: ammonium [outside] => ammonium [inside]
- MetaCyc TRANS-RXN0-544 (passive diffusion of ammonia): ammonia [outside] <=> ammonia [inside]
- Rhea 28747: NH4(+)(in) = NH4(+)(out)
- SABIO-RK 11683: NH4+ [inside] <=> NH4+ [outside]
- ModelSEED rxn05466 (TRANS-RXN-173.ce; Ammonia transport via diffusion; Ammonium transporter MEP1; EX_nh4_e; NH3 transport; Passive diffusion of ammonia; TRANS-RXN0-206.cp; TRANS-RXN0-458.cp; TRANS-RXN4LZ-7.ce; TRANS-RXN4LZ-7042.cd; TRANS-RXN4LZ-7057.cm; Transport of NH3; ammonia reversible transport; ammonia transport; ammonia transport via diffusion; ammoniareversibletransport; ammonium transport via diffusion; ammonium transporter; transport of nh4+ (passive)): NH3 [outside] = NH3 [inside]
- ModelSEED rxn08986 (ammonia transport via diffusion (extracellular to periplasm); Ammonia transport via diffusion; Ammonium transporter MEP1; EX_nh4_e; NH3 transport; NH4tex; Passive diffusion of ammonia; TRANS-RXN-173.ce; TRANS-RXN0-206.cp; TRANS-RXN0-458.cp; TRANS-RXN4LZ-7.ce; TRANS-RXN4LZ-7042.cd; TRANS-RXN4LZ-7057.cm; Transport of NH3; ammonia reversible transport; ammonia transport; ammonia transport via diffusion; ammoniareversibletransport; ammonium transport via diffusion; ammonium transporter; transport of nh4+ (passive)): NH3 [inside] = NH3 [outside]
- ModelSEED rxn08987 (TRANS-RXN0-206.cp; Ammonia transport via diffusion; Ammonium transporter MEP1; EX_nh4_e; NH3 transport; Passive diffusion of ammonia; TRANS-RXN-173.ce; TRANS-RXN0-458.cp; TRANS-RXN4LZ-7.ce; TRANS-RXN4LZ-7042.cd; TRANS-RXN4LZ-7057.cm; Transport of NH3; ammonia reversible transport; ammonia transport; ammonia transport via diffusion; ammoniareversibletransport; ammonium transport via diffusion; ammonium transporter; transport of nh4+ (passive)): NH3 [outside] = NH3 [inside]
- ModelSEED rxn09736 (TRANS-RXN4LZ-7057.cm; Ammonia transport via diffusion; Ammonium transporter MEP1; EX_nh4_e; NH3 transport; Passive diffusion of ammonia; TRANS-RXN-173.ce; TRANS-RXN0-206.cp; TRANS-RXN0-458.cp; TRANS-RXN4LZ-7.ce; TRANS-RXN4LZ-7042.cd; Transport of NH3; ammonia reversible transport; ammonia transport; ammonia transport via diffusion; ammoniareversibletransport; ammonium transport via diffusion; ammonium transporter; transport of nh4+ (passive)): NH3 [inside] = NH3 [outside]
- ModelSEED rxn09835 (ammonia peroxisomal transport; Ammonia transport via diffusion; Ammonium transporter MEP1; EX_nh4_e; NH3 transport; NH4tp; Passive diffusion of ammonia; TRANS-RXN-173.ce; TRANS-RXN0-206.cp; TRANS-RXN0-458.cp; TRANS-RXN4LZ-7.ce; TRANS-RXN4LZ-7042.cd; TRANS-RXN4LZ-7057.cm; Transport of NH3; ammonia reversible transport; ammonia transport; ammonia transport via diffusion; ammoniareversibletransport; ammonium transport via diffusion; ammonium transporter; transport of nh4+ (passive)): NH3 [inside] = NH3 [outside]
- ModelSEED rxn13364 (ammonia nuclear transport; Ammonia transport via diffusion; Ammonium transporter MEP1; EX_nh4_e; NH3 transport; NH4tn; Passive diffusion of ammonia; TRANS-RXN-173.ce; TRANS-RXN0-206.cp; TRANS-RXN0-458.cp; TRANS-RXN4LZ-7.ce; TRANS-RXN4LZ-7042.cd; TRANS-RXN4LZ-7057.cm; Transport of NH3; ammonia reversible transport; ammonia transport; ammonia transport via diffusion; ammoniareversibletransport; ammonium transport via diffusion; ammonium transporter; transport of nh4+ (passive)): NH3 [inside] = NH3 [outside]
- ModelSEED rxn29187 (TRANS-RXN0-458.cp; Ammonia transport via diffusion; Ammonium transporter MEP1; EX_nh4_e; NH3 transport; Passive diffusion of ammonia; TRANS-RXN-173.ce; TRANS-RXN0-206.cp; TRANS-RXN4LZ-7.ce; TRANS-RXN4LZ-7042.cd; TRANS-RXN4LZ-7057.cm; Transport of NH3; ammonia reversible transport; ammonia transport; ammonia transport via diffusion; ammoniareversibletransport; ammonium transport via diffusion; ammonium transporter; transport of nh4+ (passive)): NH3 [inside] = NH3 [outside]
- ModelSEED rxn29241 (TRANS-RXN4LZ-7.ce; Ammonia transport via diffusion; Ammonium transporter MEP1; EX_nh4_e; NH3 transport; Passive diffusion of ammonia; TRANS-RXN-173.ce; TRANS-RXN0-206.cp; TRANS-RXN0-458.cp; TRANS-RXN4LZ-7042.cd; TRANS-RXN4LZ-7057.cm; Transport of NH3; ammonia reversible transport; ammonia transport; ammonia transport via diffusion; ammoniareversibletransport; ammonium transport via diffusion; ammonium transporter; transport of nh4+ (passive)): NH3 [outside] = NH3 [inside]
- ModelSEED rxn29242 (TRANS-RXN4LZ-7042.cd; Ammonia transport via diffusion; Ammonium transporter MEP1; EX_nh4_e; NH3 transport; Passive diffusion of ammonia; TRANS-RXN-173.ce; TRANS-RXN0-206.cp; TRANS-RXN0-458.cp; TRANS-RXN4LZ-7.ce; TRANS-RXN4LZ-7057.cm; Transport of NH3; ammonia reversible transport; ammonia transport; ammonia transport via diffusion; ammoniareversibletransport; ammonium transport via diffusion; ammonium transporter; transport of nh4+ (passive)): NH3 [outside] = NH3 [inside]
- ModelSEED rxn39085 (NH3 mitochondrial transport; Ammonia transport via diffusion; Ammonium transporter MEP1; EX_nh4_e; NH3 transport; NH4tm; Passive diffusion of ammonia; TRANS-RXN-173.ce; TRANS-RXN0-206.cp; TRANS-RXN0-458.cp; TRANS-RXN4LZ-7.ce; TRANS-RXN4LZ-7042.cd; TRANS-RXN4LZ-7057.cm; Transport of NH3; ammonia reversible transport; ammonia transport; ammonia transport via diffusion; ammoniareversibletransport; ammonium transport via diffusion; ammonium transporter; transport of nh4+ (passive)): NH3 [inside] = NH3 [outside]
- VMH NH4t: Ammonium [extracellular] => Ammonium [cytosol]
- VMH NH4tb: Ammonium [extracellular] => Ammonium [cytosol]
- VMH NH4tbpp: Ammonium [periplasm] => Ammonium [cytosol]
- VMH NH4tex: Ammonium [extracellular] => Ammonium [periplasm]
- VMH NH4tn: Ammonium [cytosol] => Ammonium [nucleus]
- VMH NH4tp: Ammonium [cytosol] => Ammonium [peroxisome]
- VMH NH4tr: Ammonium [cytosol] => Ammonium [endoplasmic reticulum]
- VMH r0838: Ammonium [cytosol] => Ammonium [mitochondrion]
